Reaction: O2 + Aflatoxin B1 <-> 2 H2O + Oxidized donor (SABIO-RK)

Bacillus licheniformis: laccase (EC 1.10.3.2). Source: CotA laccase, a novel aflatoxin oxidase from Bacillus licheniformis, transforms aflatoxin B1 to aflatoxin Q1 and epi-aflatoxin Q1 (PMID 32387986).
  Aflatoxin B1 + O2 => Oxidized donor + H2O; rate law Michaelis-Menten; recombinant; pH 8, 37 °C; Vmax 0.000168 g/(s g, concentration(Aflatoxin B1) 0.001 to 0.1 mg/ml, Km(Aflatoxin B1) 6.062e-05 M, kcat 0.03 s^-1, concentration(unknown compound) 0.02 mg/ml